Automatic matches of the figure's words to Homo sapiens gene names (unchecked): ACTB, ETV5, RHOA, ACTA2, ACTA1, ACTG2, MCAM, ACTG1, ACTC1

Caption: An abridged general view of the CD146-ERM-actin and RhoA-PI4P5K-PIP2 signalling pathways is shown. In response to stimulatory factors, a CD146/moesin/RhoGDI1/PIP2 complex is formed, which activates the RhoA-PI4P5K-PIP2 pathway. This activation induces PIP2 protein expression and strengthens the anchorage of CD146 to the cytoskeleton, which eventually leads to cell movement.
Paper: The multifaceted role of CD146/MCAM in the promotion of melanoma progression. Xing Lei, et al. Cancer Cell Int. 2015;15(1):3. PMC4326486, Figure 3
Pathway figure: An abridged general view of the CD146-ERM-actin and RhoA-PI4P5K-PIP2 signalling pathways is shown
